Coproporphyrinogen-III oxidase (HEM13, YDR044W, UniProt P11353); also called COX, Coprogen oxidase, Coproporphyrinogenase

Organism: Saccharomyces cerevisiae S288C
EC: 1.3.3.3
Location: Cytoplasm
General function: Involved in coproporphyrinogen oxidase activity
Specific function: Key enzyme in heme biosynthesis. Catalyzes the oxidative decarboxylation of propionic acid side chains of rings A and B of coproporphyrinogen III

Reactions:
Coproporphyrinogen III + oxygen + hydron => water + Carbon dioxide + Protoporphyrinogen IX

Pathways:
Porphyrin and chlorophyll metabolism (ec00860)

Metabolites:
Coproporphyrinogen III; Protoporphyrinogen IX; NADPH; NADP; hydron; Hydrogen peroxide; water; oxygen; Carbon dioxide

Gene Ontology:
Function: oxidoreductase activity; oxidoreductase activity, acting on the CH-CH group of donors, oxygen as acceptor; oxidoreductase activity, acting on the CH-CH group of donors; coproporphyrinogen oxidase activity; catalytic activity
Process: nitrogen compound metabolic process; oxidation reduction; tetrapyrrole metabolic process; porphyrin metabolic process; porphyrin biosynthetic process; metabolic process

References:
PMID 2838478, PMID 9169867, PMID 17322287, PMID 3516695, PMID 14562095, PMID 14562106, PMID 15194705